MNXR206750: reaction in the MetaNetX namespace

Reaction: prostaglandin-c2 + H(+) = 5-trans-PGA2
Mass and charge balanced.
Compounds:
- prostaglandin-c2 (MNXM1560467; vmhM:HC02207), C20H29O4, charge -1, SMILES CCCCC[C@H](O)/C=C/C1=CCC(=O)[C@@H]1C/C=C/CCCC(=O)[O-]
- H(+) (MNXM1; mnx:PROTON), H, charge 1, SMILES [H+]
- 5-trans-PGA2 (MNXM38302; chebi:184988), C20H30O4, charge 0, SMILES CCCCC[C@H](O)/C=C/[C@H]1C=CC(=O)[C@@H]1C/C=C/CCCC(=O)O

The same reaction in each source database:
- VMH RE3566C: prostaglandin-a2 => prostaglandin-c2
